FMN biosynthesis in Methanosarcina barkeri (strain Fusaro / DSM 804)

Class: Cofactor biosynthesis

Sub-pathway: FMN from riboflavin (CTP route)
Step 1 of 1: Riboflavin kinase, gene ribK (Mbar_A1523), UniProt Q46CB8, EC 2.7.1.161
  riboflavin + CTP = CDP + FMN + H(+) [RHEA:25021]
  Cofactors: Mg(2+)
  Function: Catalyzes the CTP-dependent phosphorylation of riboflavin (vitamin B2) to form flavin mononucleotide (FMN).
